Torres2019 - Contextualized P. pastoris GSMM under glucose growth and various oxygenation levels (BioModels MODEL1910040001): Fatty Acid Biosynthesis (part 2 of 2)
Organism: Komagataella pastoris
147 reactions and 30 genes.

- (3R)-3-Hydroxybutanoyl-[acyl-carrier protein] => H2O + But-2-enoyl-[acyl-carrier protein] in the cytosol. (3R)-3-Hydroxybutanoyl-[acyl-carrier-protein] hydro-lyase (EC 4.2.1.58), encoded by COBRAProtein645 [PAS_chr1-4_0295] and COBRAProtein644 [PAS_chr1-1_0008].
- H+ + NADPH + But-2-enoyl-[acyl-carrier protein] => NADP + Butyryl-[acp] in the cytosol. Butyryl-[acyl-carrier protein] reductase (EC 1.3.1.9), encoded by COBRAProtein645 [PAS_chr1-4_0295] and COBRAProtein644 [PAS_chr1-1_0008].
- Malonyl-[acyl-carrier protein] + Butyryl-[acp] => CO2 + acyl carrier protein + 3-Oxohexanoyl-[acp] in the cytosol. butyryl-[acyl-carrier protein]:malonyl-[acyl-carrier-protein] (EC 2.3.1.41), encoded by COBRAProtein645 [PAS_chr1-4_0295] and COBRAProtein644 [PAS_chr1-1_0008].
- H+ + NADPH + 3-Oxohexanoyl-[acp] => NADP + (R)-3-Hydroxyhexanoyl-[acp] in the cytosol. (3R)-3-Hydroxyhexanoyl-[acyl-carrier-protein]:NADP+ oxidoreductase (EC 1.1.1.100), encoded by COBRAProtein645 [PAS_chr1-4_0295] and COBRAProtein644 [PAS_chr1-1_0008].
- (R)-3-Hydroxyhexanoyl-[acp] => H2O + trans-Hex-2-enoyl-[acp] in the cytosol. (3R)-3-Hydroxyhexanoyl-[acyl-carrier-protein] hydro-lyase (EC 4.2.1.58), encoded by COBRAProtein645 [PAS_chr1-4_0295] and COBRAProtein644 [PAS_chr1-1_0008].
- H+ + NADPH + trans-Hex-2-enoyl-[acp] => NADP + Hexanoyl-[acp] in the cytosol. Hexanoyl-[acyl-carrier protein] reductase (EC 1.3.1.9), encoded by COBRAProtein645 [PAS_chr1-4_0295] and COBRAProtein644 [PAS_chr1-1_0008].
- Malonyl-[acyl-carrier protein] + Hexanoyl-[acp] => CO2 + acyl carrier protein + 3-Oxooctanoyl-[acp] in the cytosol. hexanoyl-[acyl-carrier protein]:malonyl-[acyl-carrier-protein] (EC 2.3.1.41), encoded by COBRAProtein645 [PAS_chr1-4_0295] and COBRAProtein644 [PAS_chr1-1_0008].
- H+ + NADPH + 3-Oxooctanoyl-[acp] => NADP + (3R)-3-Hydroxyoctanoyl-[acyl-carrier protein] in the cytosol. (3R)-3-Hydroxyoctanoyl-[acyl-carrier-protein]:NADP+ oxidoreductase (EC 1.1.1.100), encoded by COBRAProtein645 [PAS_chr1-4_0295] and COBRAProtein644 [PAS_chr1-1_0008].
- (3R)-3-Hydroxyoctanoyl-[acyl-carrier protein] => H2O + trans-Oct-2-enoyl-[acp] in the cytosol. (3R)-3-Hydroxyoctanoyl-[acyl-carrier-protein] hydro-lyase (EC 4.2.1.58), encoded by COBRAProtein645 [PAS_chr1-4_0295] and COBRAProtein644 [PAS_chr1-1_0008].
- H+ + NADPH + trans-Oct-2-enoyl-[acp] => NADP + Octanoyl-ACP in the cytosol. Octanoyl-[acyl-carrier protein] reductase (EC 1.3.1.9), encoded by COBRAProtein645 [PAS_chr1-4_0295] and COBRAProtein644 [PAS_chr1-1_0008].
- Malonyl-[acyl-carrier protein] + Octanoyl-ACP => CO2 + acyl carrier protein + 3-Oxodecanoyl-[acp] in the cytosol. Octanoyl-[acyl-carrier protein]:malonyl-[acyl-carrier-protein] (EC 2.3.1.41), encoded by COBRAProtein645 [PAS_chr1-4_0295] and COBRAProtein644 [PAS_chr1-1_0008].
- H+ + NADPH + 3-Oxodecanoyl-[acp] => NADP + (3R)-3-Hydroxydecanoyl-[acyl-carrier protein] in the cytosol. (3R)-3-Hydroxydecanoyl-[acyl-carrier-protein]:NADP+ oxidoreductase (EC 1.1.1.100), encoded by COBRAProtein645 [PAS_chr1-4_0295] and COBRAProtein644 [PAS_chr1-1_0008].
- (3R)-3-Hydroxydecanoyl-[acyl-carrier protein] => H2O + trans-Dec-2-enoyl-[acp] in the cytosol. (3R)-3-Hydroxydecanoyl-[acyl-carrier-protein] hydro-lyase (EC 4.2.1.58), encoded by COBRAProtein645 [PAS_chr1-4_0295] and COBRAProtein644 [PAS_chr1-1_0008].
- H+ + NADPH + trans-Dec-2-enoyl-[acp] => NADP + Decanoyl-ACP in the cytosol. Decanoyl-[acyl-carrier protein] reductase (EC 1.3.1.9), encoded by COBRAProtein645 [PAS_chr1-4_0295] and COBRAProtein644 [PAS_chr1-1_0008].
- Malonyl-[acyl-carrier protein] + Decanoyl-ACP => CO2 + acyl carrier protein + 3-Oxododecanoyl-[acp] in the cytosol. Decanoyl-[acyl-carrier protein]:malonyl-[acyl-carrier-protein] (EC 2.3.1.41), encoded by COBRAProtein645 [PAS_chr1-4_0295] and COBRAProtein644 [PAS_chr1-1_0008].
- H+ + NADPH + 3-Oxododecanoyl-[acp] => NADP + (R)-3-Hydroxydodecanoyl-[acp] in the cytosol. (3R)-3-Hydroxydodecanoyl-[acyl-carrier-protein]:NADP+ oxidoreductase (EC 1.1.1.100), encoded by COBRAProtein645 [PAS_chr1-4_0295] and COBRAProtein644 [PAS_chr1-1_0008].
- (R)-3-Hydroxydodecanoyl-[acp] => H2O + trans-Dodec-2-enoyl-[acp] in the cytosol. (3R)-3-Hydroxydodecanoyl-[acyl-carrier-protein] hydro-lyase (EC 4.2.1.58), encoded by COBRAProtein645 [PAS_chr1-4_0295] and COBRAProtein644 [PAS_chr1-1_0008].
- H+ + NADPH + trans-Dodec-2-enoyl-[acp] => NADP + Dodecanoyl-ACP in the cytosol. Dodecanoyl-[acyl-carrier protein] reductase (EC 1.3.1.9), encoded by COBRAProtein645 [PAS_chr1-4_0295] and COBRAProtein644 [PAS_chr1-1_0008].
- Malonyl-[acyl-carrier protein] + Dodecanoyl-ACP => CO2 + acyl carrier protein + 3-Oxotetradecanoyl-[acp] in the cytosol. dodecanoyl-[acyl-carrier-protein]:malonyl-[acyl-carrier-protein] (EC 2.3.1.41), encoded by COBRAProtein645 [PAS_chr1-4_0295] and COBRAProtein644 [PAS_chr1-1_0008].
- H+ + NADPH + 3-Oxotetradecanoyl-[acp] => NADP + (3R)-3-Hydroxytetradecanoyl-[acyl-carrier protein] in the cytosol. (3R)-3-Hydroxytetradecanoyl-[acyl-carrier-protein]:NADP+ (EC 1.1.1.100), encoded by COBRAProtein645 [PAS_chr1-4_0295] and COBRAProtein644 [PAS_chr1-1_0008].
- (3R)-3-Hydroxytetradecanoyl-[acyl-carrier protein] => H2O + trans-Tetradec-2-enoyl-[acp] in the cytosol. (3R)-3-Hydroxymiristoyl-[acyl-carrier-protein] hydro-lyase (EC 4.2.1.58), encoded by COBRAProtein645 [PAS_chr1-4_0295] and COBRAProtein644 [PAS_chr1-1_0008].
- H+ + NADPH + trans-Tetradec-2-enoyl-[acp] => NADP + Myristoyl-ACP in the cytosol. Tetradecanoyl-[acyl-carrier protein] reductase (EC 1.3.1.9), encoded by COBRAProtein645 [PAS_chr1-4_0295] and COBRAProtein644 [PAS_chr1-1_0008].
- Malonyl-[acyl-carrier protein] + Myristoyl-ACP => CO2 + acyl carrier protein + 3-Oxohexadecanoyl-[acp] in the cytosol. Tetradecanoyl-[acyl-carrier protein]:malonyl-[acyl-carrier-protein] (EC 2.3.1.41), encoded by COBRAProtein645 [PAS_chr1-4_0295] and COBRAProtein644 [PAS_chr1-1_0008].
- H+ + NADPH + 3-Oxohexadecanoyl-[acp] => NADP + (3R)-3-Hydroxypalmitoyl-[acyl-carrier protein] in the cytosol. (3R)-3-Hydroxypalmitoyl-[acyl-carrier-protein]:NADP+ oxidoreductase (EC 1.1.1.100), encoded by COBRAProtein645 [PAS_chr1-4_0295] and COBRAProtein644 [PAS_chr1-1_0008].
- (3R)-3-Hydroxypalmitoyl-[acyl-carrier protein] => H2O + trans-Hexadec-2-enoyl-[acp] in the cytosol. (3R)-3-Hydroxypalmitoyl-[acyl-carrier-protein] hydro-lyase (EC 4.2.1.58), encoded by COBRAProtein645 [PAS_chr1-4_0295] and COBRAProtein644 [PAS_chr1-1_0008].
- H+ + NADPH + trans-Hexadec-2-enoyl-[acp] => NADP + Palmitoyl-ACP in the cytosol. Hexadecanoyl-[acyl-carrier protein]:malonyl-CoA (EC 1.3.1.9), encoded by COBRAProtein645 [PAS_chr1-4_0295] and COBRAProtein644 [PAS_chr1-1_0008].
- Malonyl-[acyl-carrier protein] + Palmitoyl-ACP => CO2 + acyl carrier protein + 3-Oxostearoyl-[acp] in the cytosol. hexadecanoyl-[acyl-carrier-protein]:malonyl-[acyl-carrier-protein] (EC 2.3.1.41), encoded by COBRAProtein645 [PAS_chr1-4_0295] and COBRAProtein644 [PAS_chr1-1_0008].
- H+ + NADPH + 3-Oxostearoyl-[acp] => NADP + 3-Hydroxyoctadecanoyl-[acp] in the cytosol. (3R)-3-Hydroxystearoyl-[acyl-carrier-protein]:NADP+ oxidoreductase (EC 1.1.1.100), encoded by COBRAProtein645 [PAS_chr1-4_0295] and COBRAProtein644 [PAS_chr1-1_0008].
- 3-Hydroxyoctadecanoyl-[acp] => H2O + (2E)-Octadecenoyl-[acp] in the cytosol. (3R)-3-hydroxystearoyl ACP dehydrase (EC 4.2.1.58), encoded by COBRAProtein645 [PAS_chr1-4_0295] and COBRAProtein644 [PAS_chr1-1_0008].
- H+ + NADPH + (2E)-Octadecenoyl-[acp] => NADP + Octadecanoyl-ACP in the cytosol. Octadecanenoyl-[acyl-carrier protein] reductase (EC 1.3.1.9), encoded by COBRAProtein645 [PAS_chr1-4_0295] and COBRAProtein644 [PAS_chr1-1_0008].
- CoA + Octadecanoyl-ACP => Stearoyl-CoA + acyl carrier protein in the cytosol. Octadecanoyl CoA transferase (EC 2.3.1.-), encoded by COBRAProtein645 [PAS_chr1-4_0295] and COBRAProtein644 [PAS_chr1-1_0008].
- CoA + Palmitoyl-ACP => Palmitoyl-CoA + acyl carrier protein in the cytosol. Hexadecanoyl CoA transferase (EC 2.3.1.-), encoded by COBRAProtein645 [PAS_chr1-4_0295] and COBRAProtein644 [PAS_chr1-1_0008].
- CoA + Myristoyl-ACP => acyl carrier protein + Tetradecanoyl-CoA in the cytosol. Tetradecanoyl CoA transferase (EC 2.3.1.-), encoded by COBRAProtein645 [PAS_chr1-4_0295] and COBRAProtein644 [PAS_chr1-1_0008].
- CoA + Dodecanoyl-ACP => acyl carrier protein + Dodecanoyl-CoA in the cytosol. Dodecanoyl CoA transfarase (EC 2.3.1.-), encoded by COBRAProtein645 [PAS_chr1-4_0295] and COBRAProtein644 [PAS_chr1-1_0008].
- Malonyl-CoA + Dodecanoyl-CoA => CO2 + CoA + 3-Oxotetradecanoyl-CoA in the cytosol. dodecanoyl-CoA:malonyl-CoA C-acyltransferase (EC 2.3.1.199), encoded by COBRAProtein635 [PAS_chr3_0602].
- H+ + NADPH + 3-Oxotetradecanoyl-CoA => NADP + (S)-3-Hydroxytetradecanoyl-CoA in the cytosol. 3-tetradecanoyl-CoA reductase (EC 1.1.1.330), encoded by COBRAProtein408 [PAS_chr4_0368].
- (S)-3-Hydroxytetradecanoyl-CoA => H2O + trans-Tetradec-2-enoyl-CoA in the cytosol. 3-Hydroxytetradecanoyl-CoA dehydrogenase (EC 4.2.1.119), encoded by COBRAProtein1023 [PAS_chr3_0222].
- H+ + NADPH + trans-Tetradec-2-enoyl-CoA => NADP + Tetradecanoyl-CoA in the cytosol. (2E)-tetradecanoyl-CoA reductase (EC 1.3.1.93), encoded by COBRAProtein388 [PAS_chr4_0780].
- CoA + O-Acetylcarnitine => Acetyl-CoA + Carnitine in the mitochondria. carnitine O-aceyltransferase, mitochondrial (EC 2.3.1.7), encoded by COBRAProtein733 [PAS_chr3_0069] or COBRAProtein731 [PAS_chr2-2_0355].
- 2 Acetyl-CoA => CoA + Acetoacetyl-CoA in the mitochondria. acetyl-CoA C-acetyltransferase, mitochondrial (EC 2.3.1.9), encoded by COBRAProtein115 [PAS_chr1-4_0304].
- Acetyl-CoA + acyl carrier protein <=> CoA + Acetyl-ACP in the mitochondria. Acetyl-CoA ACP transacylase (EC 2.3.1.38), encoded by COBRAProtein328 [PAS_chr3_0631] or COBRAProtein232 [PAS_chr3_1119] or COBRAProtein330 [PAS_chr2-1_0856] or COBRAProtein646 [PAS_chr2-1_0224] or COBRAProtein387 [PAS_chr4_0311] or COBRAProtein331 [PAS_chr4_0511].
- H+ + Acetyl-ACP + Malonyl-[acyl-carrier protein] => CO2 + acyl carrier protein + Acetoacetyl-[acp] in the mitochondria. beta-ketoacyl-ACP synthase (EC 2.3.1.179), encoded by COBRAProtein331 [PAS_chr4_0511].
- Malonyl-CoA + acyl carrier protein <=> CoA + Malonyl-[acyl-carrier protein] in the mitochondria. Malonyl-CoA-ACP transacylase, mitochondrial (EC 2.3.1.39), encoded by COBRAProtein328 [PAS_chr3_0631] or COBRAProtein232 [PAS_chr3_1119] or COBRAProtein330 [PAS_chr2-1_0856] or COBRAProtein646 [PAS_chr2-1_0224] or COBRAProtein387 [PAS_chr4_0311] or COBRAProtein331 [PAS_chr4_0511].
- H+ + Malonyl-[acyl-carrier protein] + Octanoyl-ACP => CO2 + acyl carrier protein + 3-Oxodecanoyl-[acp] in the mitochondria. 3-oxoacyl-[acyl-carrier-protein] synthase (n-C10:0) (EC 2.3.1.179), encoded by COBRAProtein331 [PAS_chr4_0511].
- H+ + Malonyl-[acyl-carrier protein] + Decanoyl-ACP => CO2 + acyl carrier protein + 3-Oxododecanoyl-[acp] in the mitochondria. 3-oxoacyl-[acyl-carrier-protein] synthase (n-C12:0) (EC 2.3.1.179), encoded by COBRAProtein331 [PAS_chr4_0511].
- H+ + Malonyl-[acyl-carrier protein] + Dodecanoyl-ACP => CO2 + acyl carrier protein + 3-Oxotetradecanoyl-[acp] in the mitochondria. 3-oxoacyl-[acyl-carrier-protein] synthase (n-C14:0) (EC 2.3.1.179), encoded by COBRAProtein331 [PAS_chr4_0511].
- H+ + Malonyl-[acyl-carrier protein] + Myristoyl-ACP => CO2 + acyl carrier protein + 3-Oxohexadecanoyl-[acp] in the mitochondria. 3-oxoacyl-[acyl-carrier-protein] synthase (n-C16:0) (EC 2.3.1.179), encoded by COBRAProtein331 [PAS_chr4_0511].
- H+ + Malonyl-[acyl-carrier protein] + Palmitoyl-ACP => CO2 + acyl carrier protein + 3-Oxostearoyl-[acp] in the mitochondria. 3-oxoacyl-[acyl-carrier-protein] synthase (n-C18:0) (EC 2.3.1.179), encoded by COBRAProtein331 [PAS_chr4_0511].
- H+ + NADPH + 3-Oxostearoyl-[acp] <=> NADP + 3-Hydroxyoctadecanoyl-[acp] in the mitochondria. 3-oxoacyl-[acyl-carrier-protein] reductase (n-C18:0) (EC 1.1.1.100), encoded by COBRAProtein329 [PAS_chr2-1_0520] or COBRAProtein330 [PAS_chr2-1_0856].
- 3-Hydroxyoctadecanoyl-[acp] => H2O + (2E)-Octadecenoyl-[acp] in the mitochondria. 3-hydroxyacyl-[acyl-carrier-protein] dehydratase (n-C18:0) (EC 4.2.1.58), encoded by COBRAProtein328 [PAS_chr3_0631].
- H+ + NADPH + (2E)-Octadecenoyl-[acp] <=> NADP + Octadecanoyl-ACP in the mitochondria. enoyl-[acyl-carrier-protein] reductase (NADH) (n-C18:0) (EC 1.3.1.9), encoded by COBRAProtein388 [PAS_chr4_0780] or COBRAProtein387 [PAS_chr4_0311].
- H+ + Malonyl-[acyl-carrier protein] + Butyryl-[acp] => CO2 + acyl carrier protein + 3-Oxohexanoyl-[acp] in the mitochondria. 3-oxoacyl-[acyl-carrier-protein] synthase (n-C6:0) (EC 2.3.1.179), encoded by COBRAProtein331 [PAS_chr4_0511].
- H+ + Malonyl-[acyl-carrier protein] + Hexanoyl-[acp] => CO2 + acyl carrier protein + 3-Oxooctanoyl-[acp] in the mitochondria. 3-oxoacyl-[acyl-carrier-protein] synthase (n-C8:0) (EC 2.3.1.179), encoded by COBRAProtein331 [PAS_chr4_0511].
- ATP + Acetyl-CoA + Bicarbonate <=> H+ + Phosphate + ADP + Malonyl-CoA in the mitochondria. Acetyl-Coa carboxylase, mitochondrial (EC 6.4.1.2), encoded by COBRAProtein638 [PAS_chr1-4_0249].
- Acetyl-CoA + Carnitine <=> CoA + O-Acetylcarnitine in the cytosol. carnitine O-acetyltransferase (EC 2.3.1.7), encoded by COBRAProtein734 [PAS_chr1-4_0074] or COBRAProtein735 [PAS_chr3_0761].
- ATP + CoA + octadecenoate => Diphosphate + AMP + Octadecenoyl-CoA in the cytosol. fatty-acid--CoA ligase (octadecenoate) (EC 6.2.1.3), encoded by COBRAProtein3 [PAS_chr2-1_0785] or COBRAProtein4 [PAS_chr4_0352] or COBRAProtein2 [PAS_chr1-4_0080].
- ATP + CoA + octadecadienoate => Diphosphate + AMP + Octadecynoyl-CoA in the cytosol. fatty-acid--CoA ligase (octadecynoate) (EC 6.2.1.3), encoded by COBRAProtein3 [PAS_chr2-1_0785] or COBRAProtein4 [PAS_chr4_0352] or COBRAProtein2 [PAS_chr1-4_0080].
- CoA + ATP + octadecenoate => Diphosphate + AMP + Octadecenoyl-CoA in the peroxisome. fatty-acid--CoA ligase (octadecenoate), encoded by COBRAProtein4 [PAS_chr4_0352] or COBRAProtein63 [PAS_chr2-1_0545].
- H2O + Octadecenoyl-CoA => CoA + H+ + octadecenoate in the peroxisome. peroxisomal acyl-CoA thioesterase (C18:1), encoded by COBRAProtein63 [PAS_chr2-1_0545].
- CoA + ATP + octadecadienoate => Diphosphate + AMP + Octadecynoyl-CoA in the peroxisome. fatty-acid--CoA ligase (octadecynoate), encoded by COBRAProtein4 [PAS_chr4_0352] or COBRAProtein63 [PAS_chr2-1_0545].
- H2O + Octadecynoyl-CoA => CoA + H+ + octadecadienoate in the peroxisome. peroxisomal acyl-CoA thioesterase (C18:2), encoded by COBRAProtein63 [PAS_chr2-1_0545].
- CoA + ATP + (9Z,12Z,15Z)-Octadecatrienoic acid => Diphosphate + AMP + (9Z,12Z,15Z)-Octadecatrienoyl-CoA in the peroxisome. fatty-acid--CoA ligase (octadecatrienoate), encoded by COBRAProtein4 [PAS_chr4_0352] or COBRAProtein63 [PAS_chr2-1_0545].
- H2O + (9Z,12Z,15Z)-Octadecatrienoyl-CoA => CoA + H+ + (9Z,12Z,15Z)-Octadecatrienoic acid in the peroxisome. peroxisomal acyl-CoA thioesterase (C18:3), encoded by COBRAProtein63 [PAS_chr2-1_0545].
- H2O + Tetradecenoyl-CoA => CoA + H+ + tetradecenoate in the peroxisome. peroxisomal acyl-CoA thioesterase (C14:1), encoded by COBRAProtein63 [PAS_chr2-1_0545].
- CoA + ATP + tetradecenoate => Diphosphate + AMP + Tetradecenoyl-CoA in the peroxisome. fatty-acid--CoA ligase (tetradecenoate), peroxisomal (EC 6.2.1.3), encoded by COBRAProtein4 [PAS_chr4_0352].
- H2O + Hexadecenoyl-CoA => CoA + H+ + Hexadecenoate in the peroxisome. peroxisomal acyl-CoA thioesterase (C16:1), encoded by COBRAProtein63 [PAS_chr2-1_0545].
- CoA + ATP + Hexadecenoate => Diphosphate + AMP + Hexadecenoyl-CoA in the peroxisome. fatty-acid--CoA ligase (hexadecenoate), peroxisomal (EC 6.2.1.3), encoded by COBRAProtein4 [PAS_chr4_0352].
- H2O + Hexacosanoyl-CoA => CoA + H+ + hexacosanoate in the peroxisome. peroxisomal acyl-CoA thioesterase (c26:0), encoded by COBRAProtein63 [PAS_chr2-1_0545].
- CoA + ATP + hexacosanoate => Diphosphate + AMP + Hexacosanoyl-CoA in the peroxisome. fatty-acid--CoA ligase (n-C26:0), peroxisomal (EC 6.2.1.3), encoded by COBRAProtein2 [PAS_chr1-4_0080].